PLGF-1-VEGFA complex
Homo sapiens, CORUM

The alternatively spliced isoform of the PlGF gene, PlGF-1, binds to VEGFA. The VEGF-PGF ligand heterodimer activates intramolecular VEGF receptor cross talk by forming KDR-FLT1 receptor heterodimers to stimulate angiogenesis (PMID: 12796773). Heterodimerization of the ligand is also reported to antagonize VEGF-VEGFR2-induced angiogenesis in murine fibrosarcoma cells (PMID: 12086892). PlGF-1, an alternatively spliced isoform of the PlGF (PGF) gene.

Synonyms: PGF-isoform1-VEGFA complex
Functions: vascular endothelial growth factor receptor binding; vascular endothelial growth factor signaling pathway; regulation of angiogenesis
Cell line: human genes expressed in murince fibrosarcoma cells
Purification: anti bait coimmunoprecipitation
Reference: PMID 12086892

Subunits (2):
- PGF (placental growth factor): Placenta growth factor
- VEGFA (vascular endothelial growth factor A): Vascular endothelial growth factor A, long form
